Caption: A simplified representation of the canonical auxin signaling pathway. A highly simplified snapshot of the nuclear-localized, canonical auxin response pathway. In the absence of auxin, Aux/IAAs connect A-ARFs to TPL co-repressors, thereby repressing auxin-responsive gene transcription. Auxin then triggers the association of Aux/IAAs with the SCFTIR1/AFB complex, leading to their polyubiquitylation and subsequent degradation. The removal of Aux/IAAs (and with them the TPL) activates A-ARFs and induces gene expression.
Paper: Expansion and innovation in auxin signaling: where do we grow from here?. Román Ramos Báez, et al. Development. 2021 Mar 1;148(5):dev187120. PMC7970066, F1
Pathway figure: Expansion and innovation in auxin signaling: where do we grow from here?
